7-cyano-7-deazaguanine biosynthesis in Colwellia psychrerythraea (strain 34H / ATCC BAA-681) (Vibrio psychroerythus)

Class: Purine metabolism

Member: 7-cyano-7-deazaguanine synthase 1, gene queC1 (CPS_2885), UniProt Q480C9, EC 6.3.4.20
  7-carboxy-7-carbaguanine + NH4(+) + 2 ATP => 7-cyano-7-carbaguanine + 2 AMP + 2 diphosphate + 2 H(+) [RHEA:27982]
  7-carboxy-7-carbaguanine + ATP + H(+) => 7-carboxyadenylyl-7-carbaguanine + diphosphate [RHEA:85175]
  7-carboxyadenylyl-7-carbaguanine + NH4(+) => 7-amido-7-carbaguanine + AMP + 2 H(+) [RHEA:85179]
  7-amido-7-carbaguanine + ATP => 7-iminomethyladenylyl-7-carbaguanine + diphosphate [RHEA:85183]
  7-iminomethyladenylyl-7-carbaguanine => 7-cyano-7-carbaguanine + AMP + H(+) [RHEA:85187]
  Cofactors: Zn(2+)
  Evidence for the pathway: by sequence model
Member: 7-cyano-7-deazaguanine synthase 2, gene queC2 (CPS_2937), UniProt Q47ZY2, EC 6.3.4.20
  7-carboxy-7-carbaguanine + NH4(+) + 2 ATP => 7-cyano-7-carbaguanine + 2 AMP + 2 diphosphate + 2 H(+) [RHEA:27982]
  7-carboxy-7-carbaguanine + ATP + H(+) => 7-carboxyadenylyl-7-carbaguanine + diphosphate [RHEA:85175]
  7-carboxyadenylyl-7-carbaguanine + NH4(+) => 7-amido-7-carbaguanine + AMP + 2 H(+) [RHEA:85179]
  7-amido-7-carbaguanine + ATP => 7-iminomethyladenylyl-7-carbaguanine + diphosphate [RHEA:85183]
  7-iminomethyladenylyl-7-carbaguanine => 7-cyano-7-carbaguanine + AMP + H(+) [RHEA:85187]
  Cofactors: Zn(2+)
  Function: Catalyzes the ATP-dependent conversion of 7-carboxy-7-deazaguanine (CDG) to 7-cyano-7-deazaguanine (preQ(0)).
  Evidence for the pathway: by sequence model
